Organism: Saccharomyces cerevisiae S288C
Location: Vacuole membrane; Peripheral membrane protein
General function: Involved in ATP binding
Specific function: Subunit of the peripheral V1 complex of vacuolar ATPase. Subunit C acts as a flexible stator that holds together the catalytic and the membrane sectors of the enzyme. Reversibly leaves the enzyme after glucose depletion, causing the catalytic subcomplex V1 to detach from the V0 section. Binds ATP and is likely to have a specific function in the catalytic activity of the catalytic sector. V-ATPase is responsible for acidifying a variety of intracellular compartments in eukaryotic cells

Gene Ontology
Component: macromolecular complex; protein complex; proton-transporting two-sector ATPase complex, catalytic domain; proton-transporting V-type ATPase, V1 domain
Function: hydrolase activity; hydrolase activity, acting on acid anhydrides; catalytic activity; hydrolase activity, acting on acid anhydrides, catalyzing transmembrane movement of substances
Process: ATP synthesis coupled proton transport; metabolic process; nitrogen compound metabolic process; cellular nitrogen compound metabolic process; nucleobase, nucleoside, nucleotide and nucleic acid metabolic process; nucleobase, nucleoside and nucleotide metabolic process; nucleoside phosphate metabolic process; nucleotide metabolic process; purine nucleotide metabolic process; purine nucleotide biosynthetic process; purine nucleoside triphosphate biosynthetic process; purine ribonucleoside triphosphate biosynthetic process; ATP biosynthetic process

References
PMID 1730668, PMID 8416931, PMID 8203165, PMID 8196765, PMID 15792803, PMID 10781598, PMID 11777935, PMID 14562095, PMID 14562106, PMID 15751969, PMID 15540116

Protein: V-type proton ATPase subunit C (VMA5, YKL080W, UniProt P31412); also called V-ATPase subunit C, V-ATPase 42 kDa subunit, Vacuolar proton pump subunit C